An enzyme class
Reactions measured:
- H+ + NADPH + O2 + (S)-N-Methylcoclaurine <-> H2O + NADP+ + 3'-Hydroxy-N-methyl-(S)-coclaurine

EC 1.14.14.102, N-methylcoclaurine 3'-monooxygenase (SABIO-RK enzyme)
Other names: (S)-N-methylcoclaurine,NADPH:oxygen oxidoreductase (3'-hydroxylating); N-methylcoclaurine 3'-hydroxylase
Class: Oxidoreductases > Acting on paired donors with incorporation of molecular oxygen > With reduced flavin or flavoprotein as one donor, and incorporation of one atom of oxygen